RHEA:24308: 25/26-hydroxycholesterol 7alpha-hydroxylase

Enzyme classification: EC 1.14.14.29, 25/26-hydroxycholesterol 7alpha-hydroxylase
Equation: 25-hydroxycholesterol + reduced [NADPH--hemoprotein reductase] + O2 = 7alpha,25-dihydroxycholesterol + oxidized [NADPH--hemoprotein reductase] + H2O + H(+)
Participants:
- 25-hydroxycholesterol: CHEBI:42977; formula C27H46O2, charge 0; SMILES C[C@H](CCCC(C)(C)O)[C@H]1CC[C@H]2[C@@H]3CC=C4C[C@@H](O)CC[C@]4(C)[C@H]3CC[C@]12C
- reduced [NADPH--hemoprotein reductase]: GENERIC:11964; reactive part FMNH2 (CHEBI:57618)
- O2 [dioxygen]: CHEBI:15379; formula O2, charge 0; SMILES O=O
- 7alpha,25-dihydroxycholesterol [7α,25-dihydroxycholesterol]: CHEBI:37623; formula C27H46O3, charge 0; SMILES C[C@H](CCCC(C)(C)O)[C@H]1CC[C@H]2[C@@H]3[C@H](O)C=C4C[C@@H](O)CC[C@]4(C)[C@H]3CC[C@]12C
- oxidized [NADPH--hemoprotein reductase]: GENERIC:11965; reactive part FMN (CHEBI:58210)
- H2O [water]: CHEBI:15377; formula H2O, charge 0; SMILES O
- H(+) [hydron]: CHEBI:15378; formula H, charge 1; SMILES [H+]
Reaction SMILES (left to right): [H][C@@]12C/C=C3/C[C@@H](O)CC[C@]3(C)[C@@]1([H])CC[C@@]1(C)[C@@]2([H])CC[C@]1([H])[C@H](C)CCCC(C)(C)O.CC1=C(C)C=C2C(=C1)NC1=C(NC(=O)NC1=O)N2C[C@H](O)[C@H](O)[C@H](O)COP(=O)([O-])[O-].O=O>>[H][C@]12CC[C@@]3(C)[C@@]([H])(CC[C@]3([H])[C@H](C)CCCC(C)(C)O)[C@]1([H])[C@H](O)/C=C1/C[C@@H](O)CC[C@@]12C.CC1=C(C)C=C2C(=C1)/N=C1/C(=O)[N-]C(=O)N=C1N2C[C@H](O)[C@H](O)[C@H](O)COP(=O)([O-])[O-].[H]O[H].[H+]
Status: approved, chemically balanced.
Gene Ontology function: GO:0033783 25-hydroxycholesterol 7-alpha-hydroxylase activity
Cross-references: MetaCyc RXN-7980; KEGG R07209

Enzymes curated in Swiss-Prot (3 proteins, 3 organisms):
- Homo sapiens (Human): CYP7B1, Cytochrome P450 7B1 (O75881; physiological direction left-to-right; experimental; PMID:10588945, PMID:9802883)
- Mus musculus (Mouse): Cyp7b1, Cytochrome P450 7B1 (Q60991; physiological direction left-to-right; experimental; PMID:10748047, PMID:11067870, PMID:9144166, PMID:9295351)
- Rattus norvegicus (Rat): Cyp7b1, 25-hydroxycholesterol 7-alpha-hydroxylase (Q63688; experimental; PMID:12759897)

Literature: PMID:10588945, PMID:10748047, PMID:7925343, PMID:12543708, PMID:24491228, PMID:9295351, PMID:12759897, PMID:12679481
